Calmodulin (Calmodulin-1, CALM1, UniProt P0DP23)

Organism: Homo sapiens

Function:
Calmodulin mediates the control of a large number of enzymes, ion channels, aquaporins and other proteins through calcium-binding. Among the enzymes to be stimulated by the calmodulin-calcium complex are a number of protein kinases and phosphatases. Together with CCP110 and centrin, is involved in a genetic pathway that regulates the centrosome cycle and progression through cytokinesis (PubMed:16760425). Mediates calcium-dependent inactivation of CACNA1C (PubMed:26969752). Positively regulates calcium-activated potassium channel activity of KCNN2 (PubMed:27165696).